A biosynthetic gene cluster
Organism: Penicillium aethiopicum (NCBI taxon 36650)
Biosynthetic class: PKS, Iterative type I
Locus: GU574477.1. Evidence linking the locus to the compound: Knock-out studies; Enzymatic assays; Gene expression correlated with compound production
Annotation: completeness complete, quality questionable.

Genes, in cluster order
- ADI24940.1 (262 aa, + strand): unknown
- ADI24941.1 (147 aa, + strand): unknown
- ADI24942.1 (224 aa, + strand): unknown
- vrtR2 (ADI24939.1; 836 aa, - strand): transcription factor
- vrtL (ADI24938.1; 503 aa, + strand): MFS transporter. predicted role: transport
- vrtK (ADI24937.1; 534 aa, + strand): cytochrome P450 oxygenase. predicted role: biosynthetic, additional; domains p450
- vrtJ (ADI24936.1; 388 aa, + strand): PLP-dependent protein. domain order Beta_elim_lyase
- VrtI (ADI24935.1; 413 aa, - strand): Fe(II)-dependent oxygenase. predicted role: biosynthetic, additional; domains 2OG-FeII_Oxy
- vrtA (ADI24926.1; 1824 aa, + strand): polyketide synthase. predicted role: biosynthetic; domain order SAT - PKS_KS(Iterative-KS) - PKS_AT - PT - PP-binding
- ADI24927.1 (723 aa, - strand): VrtB. predicted role: biosynthetic, additional; domain order AMP-binding
- vrtC (ADI24928.1; 483 aa, + strand): aromatic prenyltransferase. predicted role: biosynthetic; domains dmat
- vrtD (ADI24929.1; 349 aa, - strand): trans-isoprenyl diphosphate synthase. predicted role: biosynthetic, additional
- VrtE (ADI24930.1; 520 aa, - strand): cytochrome P450 oxygenase. predicted role: biosynthetic, additional; domains p450
- vrtF (ADI24931.1; 238 aa, - strand): O-methyltransferase
- vrtG (ADI24932.1; 307 aa, + strand): beta-lactamase-like hydrolase. predicted role: biosynthetic, additional
- vrtH (ADI24934.1; 413 aa, - strand): FAD-dependent oxidoreductase. predicted role: other
- vrtR1 (ADI24933.1; 715 aa, - strand): transcriptional factor
- ADI24943.1 (657 aa, + strand): unknown
- ADI24944.1 (462 aa, - strand): unknown. predicted role: biosynthetic, additional; domains APH
- ADI24945.1 (573 aa, - strand): unknown
- ADI24946.1 (263 aa, + strand): unknown
- ADI24947.1 (319 aa, - strand): unknown

References: PMID 20534346, PMID 22590971, PMID 24161266, PMID 19168978, PMID 23168407, PMID 23893651, PMID 25317739, doi:10.1016/j.chembiol.2010.03.015, doi:10.1038/ja.2008.84

This cluster makes viridicatumtoxin (MIBiG BGC0000168).

Compounds
- viridicatumtoxin: C30H31NO10, 565.1948 Da; class Cyclic polyketide, Polycyclic polyketide, Meroterpenoid, Monoterpenoid; moieties Geranyl-derived spirobicylic ring; SMILES COC1=C2C3=C(C(O)=C1)C(O)=C1C(=O)[C@]4(O)C(=O)C(C(N)=O)=C(O)C[C@]4(O)[C@@H](O)C1=C3C[C@]21C(C)=CCCC1(C)C; bioactivity: antibacterial; structure evidence: Experimental values match with authentic standard [doi:10.1016/j.chembiol.2010.03.015]; database ids npatlas:NPA03651, pubchem:54679209